Curated chemical-gene interactions, Comparative Toxicogenomics Database
Organism: Cavia porcellus

The compound results in increased activity of protein:
- CYSLTR1 (PMID 11834255)

Compound: Leukotriene E4 (MeSH D017999)
